Reaction: 3 FADH2 + 8 H(+) + heme b + 3 O2 = 3 FAD + Fe(2+) + biliverdin IXalpha + CO + 3 H2O
Mass and charge balanced.
Compounds:
- FADH2 (MNXM1105762; chebi:58307), C27H33N9O15P2, charge -2, SMILES CC1=CC2=C(C=C1C)N(C[C@H](O)[C@H](O)[C@H](O)COP(=O)([O-])OP(=O)([O-])OC[C@H]1O[C@@H](N3C=NC4=C3N=CN=C4N)[C@H](O)[C@@H]1O)C1=C(N2)C(=O)NC(=O)N1
- H(+) (MNXM1; mnx:PROTON), H, charge 1, SMILES [H+]
- heme b (MNXM249; chebi:60344), C34H30FeN4O4, charge -2, SMILES C=CC1=C(C)C2=CC3=C(C=C)C(C)=C4C=C5C(C)=C(CCC(=O)[O-])C6=[N+]5[Fe-2]5(N7C(=CC1=[N+]25)C(C)=C(CCC(=O)[O-])C7=C6)N43
- O2 (MNXM735438; chebi:15379), O2, charge 0, SMILES O=O
- FAD (MNXM1364149; chebi:57692), C27H33N9O15P2, charge 0, SMILES CC1=CC2=C(C=C1C)N(C[C@H](O)[C@H](O)[C@H](O)COP(=O)(O)OP(=O)(O)OC[C@H]1O[C@@H](N3C=NC4=C3N=CN=C4N)[C@H](O)[C@@H]1O)C1=NC(=O)NC(=O)C1=N2
- Fe(2+) (MNXM1370983; chebi:29033), Fe, charge 2, SMILES [Fe+2]
- biliverdin IXalpha (MNXM416; chebi:57991), C33H32N4O6, charge -2, SMILES C=CC1=C(C)/C(=C/C2=N/C(=C\C3=C(CCC(=O)[O-])C(C)=C(/C=C4\NC(=O)C(C)=C4C=C)N3)C(CCC(=O)[O-])=C2C)NC1=O
- CO (MNXM726637; chebi:17245), CO, charge 0, SMILES [C-]#[O+]
- H2O (WATER; mnx:WATER), H2O, charge 0, SMILES [H]O[H]

The same reaction in each source database:
- BiGG: 3 Flavin adenine dinucleotide oxidized + Fe2+ mitochondria + 3 H2O H2O + Carbon monoxide + Biliverdin cytosol = 3 Flavin adenine dinucleotide reduced + 2 H+ + 3 O2 O2 + Protoheme C34H30FeN4O4

Names: Ferrocytochrome oxygenase

Source identifiers: BiGG HOXG_c
MetaNetX MNXR158915
